(Gal)2 (GlcNAc)1 (LFuc)1 (Neu5Ac)1
KEGG glycan G05454

## Properties
Mass: 982.9
Composition: (Gal)2 (GlcNAc)1 (LFuc)1 (Neu5Ac)1

## Cross-references
CCSD
GlyTouCan: G08485TO
JCGGDB: JCGG-STR011680
